# Drug-induced depressive state
Organism: Homo sapiens
Source: DisGeNet, disease

Members (12):
AQP4, BDNF, CBS, GAL, HCRT, IFNAR1, IFNG, IL6, MAPK14, OAS2, PLA2G1B, SLC6A4